Carbachol
Bos taurus, Comparative Toxicogenomics Database, MeSH D002217

Carbachol results in increased phosphorylation of protein:
- MYLK (PMID 15939040)

Interactions in context:
- Carbachol inhibits the reaction [epibatidine binds to [CHRNA3 protein binds to CHRNB4 protein]] (PMID 12770692)
- ML 7 inhibits the reaction [Carbachol results in increased phosphorylation of MYLK protein] (PMID 15939040)
